GguR regulon
Pseudomonas putida KT2440, RegPrecise 3

Biological process: Glucuronate utilization; Glucarate utilization; Galacturonate utilization; Galactarate utilization
Regulator family: GntR/Others
Regulator locus tag: PP3603, PP4759
Regulog: GguR - Pseudomonadaceae
Regulator type: Transcription factor
Size: 15 genes in 5 operons
Method: comparative genomics reconstruction; positions are relative to the first gene's start codon

Regulated operons:
Operon udh-uxuL-uxuP-uxuQ-uxuM-PF00892-aldE
  Site: AAGTCATACGACAACCT at -43 (score 5.1)
  udh (PP1171): Uronate dehydrogenase (EC 1.1.1.203)
  uxuL (PP1170): Predicted glucuronolactone/galactarolactone lactonase
  uxuP (PP1169): Predicted glucuronate /galacturonate TRAP-type transporter, periplasmic component
  uxuQ (PP_1168): Predicted glucuronate /galacturonate TRAP-type transporter, small permease component
  uxuM (PP1167): Predicted glucuronate /galacturonate TRAP-type transporter, large permease component
  PF00892 (PP1166): Drug/metabolite transporter
  aldE (PP1165): Aldose 1-epimerase (EC 5.1.3.3)
Operon kdgD-garP-garD-kgsD
  Site: AGGTTGTACGATAACTT at -71 (score 5.3)
  kdgD (PP3599): 5-dehydro-4-deoxyglucarate dehydratase (EC 4.2.1.41)
  garP (PP3600): D-galactarate permease
  garD (PP3601): D-galactarate dehydratase (EC 4.2.1.42)
  kgsD (PP3602): Alpha-ketoglutaric semialdehyde dehydrogenase (EC 1.2.1.26)
Operon gguT-gudD
  Site: ATCTTGTCGTACAACTT at -79 (score 5.1)
  gguT (PP4758): Predicted hexarate transporter
  gudD (PP4757): Glucarate dehydratase (EC 4.2.1.40)
Operon gguR
  Site: ATGTGATCGTACAACCG at -47 (score 4.6)
  gguR (PP3603): Predicted D-glucarate or D-galactorate utilization regulator, GntR family
Operon gguR
  Site: AAGTTGTACGACAAGAT at -104 (score 5.1)
  gguR (PP4759): Predicted D-glucarate or D-galactorate utilization regulator, GntR family
